Martins2001_glyoxalase (BioModels MODEL6624199343)

Publication: PMID 11453985

.
.
.
SBML level 2 code generated for the JWS Online project by Jacky Snoep using PySCeS
Run this model online at http://jjj.biochem.sun.ac.za
To cite JWS Online please refer to: Olivier, B.G. and Snoep, J.L. (2004) Web-based modelling using JWS Online , Bioinformatics, 20:2143-2144
.
.
.
.
.
.
This model was created using the reversible Michaelis Menten rate laws and the corresponding parameters from the publication. It is not as such described in the article.


Species
- GSH: initial 8
- HTA: initial 0
- SLG: initial 0
- Lac: initial 0; fixed
- MG: initial 0.01; fixed

Reactions
1. vneHTA: MG + GSH <=> HTA
   rate = k1neHTA * MG * GSH - k2neHTA * HTA
   with k1neHTA = 0.34, k2neHTA = 1.01
2. vGlxI: HTA <=> SLG
   modifier: GSH (lowers the rate)
   rate = (VfGlxI * HTA / KmGlxIHTA - VrGlxI * SLG / KmGlxISLG) / (1 + HTA / KmGlxIHTA + SLG / KmGlxISLG + GSH / KmGlxIGSH)
   with VfGlxI = 0.0318, KmGlxIHTA = 0.53, VrGlxI = 3.26e-05, KmGlxISLG = 1.9, KmGlxIGSH = 5
3. vGlxII: SLG <=> Lac + GSH
   modifier: HTA (lowers the rate)
   rate = VGlxII / KmGlxIISLG * (SLG - Lac * GSH / KeqGlxII) / (1 + SLG / KmGlxIISLG + Lac / KmGlxIILac + GSH / KmGlxIIGSH + HTA / KiGlxIIHTA)
   with VGlxII = 0.00103, KmGlxIISLG = 0.32, KeqGlxII = 440000, KmGlxIILac = 10000, KmGlxIIGSH = 0.0228, KiGlxIIHTA = 0.3